Organism: Drosophila melanogaster
Source: DroID transcription factor to gene interactions

Targets from REDfly-18-JAN-11 (1):
dap

Transcription factor: ato (atonal)
